16,16-Dimethylprostaglandin E2
Homo sapiens, Comparative Toxicogenomics Database, MeSH D015064

16,16-Dimethylprostaglandin E2 results in increased activity of protein:
- HPGD (PMID 14736730)

16,16-Dimethylprostaglandin E2 results in increased expression of mRNA:
- PTGS2 (PMID 9099957)

Interactions in context:
- Flurbiprofen inhibits the reaction [16,16-Dimethylprostaglandin E2 results in increased expression of PTGS2 mRNA] (PMID 9099957)
- 16,16-Dimethylprostaglandin E2 inhibits the reaction [Lipopolysaccharides results in increased expression of TNF] (PMID 9298541)

Effects on cell and tissue processes:
- 16,16-Dimethylprostaglandin E2 affects cAMP metabolic process, in Bronchi, Epithelial Cells, Cell Line, Transformed (PMID 39118833)
- [16,16-Dimethylprostaglandin E2 affects cAMP metabolic process] which results in increased abundance of Cyclic AMP, in Bronchi, Epithelial Cells, Cell Line, Transformed (PMID 39118833)
- Vehicle Emissions inhibits the reaction [[16,16-Dimethylprostaglandin E2 affects cAMP metabolic process] which results in increased abundance of Cyclic AMP], in Bronchi, Epithelial Cells, Cell Line, Transformed (PMID 39118833)
